DGDG (cpd12813) in ModelSEED biochemistry

formula C17H26O15R2, charge 0, mass 472.0

Formed in:
- UDP-galactose + MGDG <=> UDP + H+ + DGDG (rxn06700, EC 2.4.1.241)
- 2 MGDG <=> 1,2-Diacyl-sn-glycerol + DGDG (rxn06702, EC 2.4.1.184)
- UDP + H+ + TGDG <=> UDP-galactose + DGDG (rxn06849)
Consumed in:
- H2O + DGDG <=> Galactose + MGDG (rxn06701, EC 3.2.1.22)
- H2O + DGDG <=> Galactose + MGDG (rxn11609, EC 3.2.1.22)